perfluorotetradecanoic acid
Danio rerio, Comparative Toxicogenomics Database, MeSH C000720111

Perfluorotetradecanoic acid results in increased expression of mRNA:
- cat, mt-co1, hsp90aa1.1, mt-nd3 (PMID 36548609)

Interactions in context:
- [perfluorooctanoic acid co-treated with perfluorobutyric acid co-treated with perfluorotetradecanoic acid] results in increased expression of CDKN1A protein (PMID 37806615)
- [perfluorooctanoic acid co-treated with perfluorobutyric acid co-treated with perfluorotetradecanoic acid] results in decreased expression of MAP1LC3B protein (PMID 37806615)
- [perfluorooctanoic acid co-treated with perfluorobutyric acid co-treated with perfluorotetradecanoic acid] results in increased expression of MAP1LC3B protein (PMID 37806615)
- [perfluorooctanoic acid co-treated with perfluorobutyric acid co-treated with perfluorotetradecanoic acid] results in decreased expression of RAB7 protein (PMID 37806615)
- [perfluorooctanoic acid co-treated with perfluorobutyric acid co-treated with perfluorotetradecanoic acid] results in increased expression of SERPINE1 protein (PMID 37806615)
- [perfluorooctanoic acid co-treated with perfluorobutyric acid co-treated with perfluorotetradecanoic acid] results in decreased expression of SQSTM1 protein (PMID 37806615)

Effects on cell and tissue processes:
- [perfluorooctanoic acid co-treated with perfluorobutyric acid co-treated with perfluorotetradecanoic acid] results in increased negative regulation of autophagy, in Liver (PMID 37806615)
- perfluorotetradecanoic acid affects reactive oxygen species metabolic process, in Embryo, Nonmammalian (PMID 36548609)
- [perfluorotetradecanoic acid affects reactive oxygen species metabolic process] which results in decreased abundance of Reactive Oxygen Species, in Embryo, Nonmammalian (PMID 36548609)
